pih1d2 (ZFIN:ZDB-GENE-041212-54)
Organism: Danio rerio
Type: Gene Ontology causal activity model

Annotated activities:
- pih1d2 acts causally upstream of or within axonemal dynein complex assembly [PMID 29741156]
- pih1d2 has no recorded molecular function [GO_REF:0000015]